Pathway: gluconeogenesis
Organism: Synechococcus sp. (strain ATCC 27144 / PCC 6301 / SAUG 1402/1) (Anacystis nidulans)

Class: Carbohydrate biosynthesis

Member: Glucose-6-phosphate isomerase, gene pgi (syc2066_c), UniProt Q5N0B4, EC 5.3.1.9
  alpha-D-glucose 6-phosphate = beta-D-fructose 6-phosphate [RHEA:11816]
  Location: Cytoplasm
  Function: Catalyzes the reversible isomerization of glucose-6-phosphate to fructose-6-phosphate.
  Evidence for the pathway: by sequence model
